Organism: Homo sapiens
Source: Ramilowski location, location

Members (120):
ABAT, ACADL, ACADM, ACADS, ACADSB, ACSM2B, ACSS1, ADPRS, AGXT, AK3, AK4, ALAS1, ALAS2, ALDH1B1, ALDH2, ALDH4A1, ATAD3A, BCKDHA, BCKDHB, BCKDK, BDH1, BLOC1S1, C1QBP, CBR4, CLPP, COQ3, CS, DARS2, DBT, DHFR2, DHRS2, DHX30, DLAT, DLD, DNAJA3, ECHS1, ECI1, ERAL1, ETFA, ETFB, ETHE1, FARS2, FDX1, FDXR, FPGS, GCDH, GLUD1, GLUD2, GOT2, GRPEL1
GRSF1, HADH, HAGH, HMGCL, HSD17B8, HSPD1, HSPE1, IVD, LONP1, LYRM7, MALSU1, MARS2, MCCC1, MCCC2, MDH2, ME2, ME3, MIPEP, MMUT, MTERF2, NAGS, NDUFA10, NDUFA9, NUDT1, OAT, OGDH, OTC, OXCT1, PABPC5, PARG, PARS2, PC, PCCA, PCCB, PDHA1, PDHA2, PDHB, PDHX, PDK1, PDK2, PDK3, PDK4, PIN4, PITRM1, POLG, PPIF, PPM1K, PRODH, RAD51, SDHAF1
SHC1, SHMT2, SIRT3, SIRT4, SIRT5, SOD2, SSBP1, SUPV3L1, TEFM, TFAM, THEM5, TMLHE, TP53, TRMT10C, TST, TWNK, TYMS, UQCC2, WARS2, YARS2

Category: mitochondrion matrix